Possible Mus musculus genes, matched automatically to the figure's text: ac, Stat3, Pomc

Caption: Spinal microglia GLP-1R/IL-10/β-endorphin analgesic pathway. IL-10 stimulates the GLP-1R activation-induced microglial expression of β-endorphin and neuropathic spinal cord anti-allergic response in an autocrine manner. The figure is modified from Ref .
Paper: GLP-1 Receptor Agonists: Beyond Their Pancreatic Effects. Xin Zhao, et al. Front Endocrinol (Lausanne). 2021;12:721135. PMC8419463, F2
Pathway figure: GLP-1 Receptor Agonists: Beyond Their Pancreatic Effects
